Reaction: Reduced acceptor + Uroporphyrinogen I <-> 6 H+ + Acceptor + Uroporphyrin I (SABIO-RK)
Pathways: Biosynthesis of secondary metabolites; Porphyrin and chlorophyll metabolism
KEGG Reaction: R04971